Pathway figure: Asparaginase induces apoptosis and cytoprotective autophagy in chronic myeloid leukemia cells
Paper: Asparaginase induces apoptosis and cytoprotective autophagy in chronic myeloid leukemia cells. Ping Song, et al. Oncotarget. 2015 Feb;6(6):3861-3873. PMC4414159, S1

Caption: Asparaginase catalyzes asparagine and glutamine to aspartic acid and glutamic acid respectively, and the resulting amino acid deficiency concurrently induces caspase 3-dependent apoptosis and autophagy in K562 cells. Moreover, the Akt/mTOR and Erk signaling pathway are involved asparaginase-induced autophagy in K562 cells. Inhibition of autophagy by the autophagy inhibitors can significantly enhance asparaginase-induced growth inhibition and cell apoptosis in K562 CML cells.
